rho-selective guanine exchange factor akap13 mediates stress fiber formation
Signed pathway graph from BioCarta. Organism: Homo sapiens.
Genes (3): AKAP13, LPA, RHOA

- GTP activates or gives rise to (+) RHOA; GDP
- RHOA activates or gives rise to (+) RHOA; GDP
- RHOA promotes (+) actin filament polymerization (process)
- LPA activates or gives rise to (+) LPA/LPA R/G12-alpha
- LPA R/G12-alpha activates or gives rise to (+) LPA/LPA R/G12-alpha
- LPA/LPA R/G12-alpha activates or gives rise to (+) AKAP13
- cAMP activates or gives rise to (+) PKAc/RII-alpha/RII-beta
- PKAc/RII-alpha/RII-beta/AKAP13 is a complex of AKAP13, PKAc/RII-alpha/RII-beta
- PKAc/RII-alpha/RII-beta/AKAP13 activates or gives rise to (+) GDP